EC 5.4.99.65: pre-alpha-onocerin synthase

Reaction catalysed:
- (3S,22S)-2,3:22,23-diepoxysqualene = pre-alpha-onocerin
Comments:
- Isolated from the plant Lycopodium clavatum.
- The enzyme does not act on (3S)-2,3-epoxy-2,3-dihydrosqualene and does not form any alpha-onocerin.
Class: Isomerases (EC 5.-.-.-) > Intramolecular transferases (EC 5.4.-.-) > Transferring other groups (EC 5.4.99.-)
Rhea reactions: (3S,22S)-2,3:22,23-diepoxysqualene = pre-alpha-onocerin (RHEA:54664)
Pathways recorded on its proteins:
- Secondary metabolite biosynthesis; terpenoid biosynthesis (1)

Swiss-Prot proteins (1 in 1 organisms):
- Lycopodium clavatum (Stag's-horn clubmoss): LCC (A0A125SXN1)
